iECS88_1305: Glyoxylate Metabolism
Organism: Escherichia coli S88
4 reactions and 4 genes.

- 2 Glyoxylate + H+ => 2-Hydroxy-3-oxopropanoate + CO2 in the cytosol. Glyoxalate carboligase (EC 4.1.1.47), encoded by gcl [ECS88_0506].
- ATP + (R)-Glycerate => 3-Phospho-D-glycerate + ADP + H+ in the cytosol. Glycerate kinase (EC 2.7.1.31), encoded by glxK [ECS88_0513].
- Glyoxylate + H+ + NADH => Glycolate + NAD+ in the cytosol. Glycolate dehydrogenase (NAD) (EC 1.1.1.79, 1.1.1.26, 1.1.1.29), encoded by tiaE [ECS88_3972] or ycdW [ECS88_1044].
- Glyoxylate + H+ + NADPH => Glycolate + NADP+ in the cytosol. Glycolate dehydrogenase (NADP) (EC 1.1.1.79), encoded by ycdW [ECS88_1044] or tiaE [ECS88_3972].